Reaction: L-lysine (MNXM1364268) + C-terminal proteinogenic amino-acid residue (MNXM729060) = a [peptide] with a C-terminal L-lysine (MNXM148819) + H2O (WATER)
Mass and charge balanced.
Compounds:
- L-lysine (MNXM1364268; chebi:32551), C6H15N2O2, charge 1, SMILES [NH3+]CCCC[C@H]([NH3+])C(=O)[O-]
- C-terminal proteinogenic amino-acid residue (MNXM729060; chebi:90782), C2H2NO2*2, charge -1, SMILES [*]N[C@@H]([*])C(=O)[O-]
- a [peptide] with a C-terminal L-lysine (MNXM148819; metacycM:Peptide-with-C-terminal-Lysine), C8H15N3O3*2, charge 0, SMILES [*]N[C@@H]([*])C(=O)N[C@@H](CCCC[NH3+])C(=O)[O-]
- H2O (WATER; mnx:WATER), H2O, charge 0, SMILES [H]O[H]

The same reaction in each source database:
- MetaCyc: a [peptide] with a C-terminal L-lysine + H2O => a peptide + L-lysine

Names: carboxypeptidase D; carboxypeptidase E; carboxypeptidase M; carboxypeptidase B; carboxypeptidase U; metallocarboxypeptidase D
EC numbers: 3.4.16.6 (carboxypeptidase D); 3.4.17.10 (carboxypeptidase E); 3.4.17.12 (carboxypeptidase M); 3.4.17.2 (carboxypeptidase B); 3.4.17.20 (carboxypeptidase U); 3.4.17.22 (metallocarboxypeptidase D)
Source identifiers: MetaCyc RXN-19940
MetaNetX MNXR164508
